Reaction: (L-Alanyl)adenylate + Peptidyl-carrier protein <=> AMP + L-Alanyl-[peptidyl-carrier protein]
KEGG reaction R12726

## Equation
(L-Alanyl)adenylate + Peptidyl-carrier protein <=> AMP + L-Alanyl-[peptidyl-carrier protein]

## Compounds
- AMP (C00020, C10H14N5O7P)
- Peptidyl-carrier protein (C21097, HSR)
- (L-Alanyl)adenylate (C22363, C13H19N6O8P)
- L-Alanyl-[peptidyl-carrier protein] (C22364, C3H6NOSR)

## Enzymes
- L-alanine---[L-alanyl-carrier protein] ligase (EC 6.2.1.67)

## Comment
- the second step of two-step reaction (see R12727, R12725+R12726)

## Cross-references
- RHEA: 61811
